Torres2019 - Contextualized P. pastoris GSMM under glucose growth and various oxygenation levels (BioModels MODEL1910040001): Vitamin and cofactor biosynthesis
Organism: Komagataella pastoris
17 reactions and 7 genes.

1. dephospho-CoA kinase, mitochondrial, EC 2.7.1.24
   ATP + Dephospho-CoA → H+ + ADP + CoA  (mitochondria)

2. FMN adenylyltransferase, EC 2.7.7.2
   H+ + ATP + FMN → Diphosphate + FAD  (mitochondria)

3. FMN reductase, EC 1.5.1.-, 1.5.1.36, 1.5.1.39
   H+ + NADH + FMN → NAD+ + Reduced FMN  (cytosol)

4. formate-tetrahydrofolate ligase
   H2O + ATP + 5-Formyltetrahydrofolate → H+ + Phosphate + ADP + 10-Formyltetrahydrofolate  (cytosol)

5. L-aspartate oxidase, EC 1.4.3.16
   Oxygen + L-Aspartate → H+ + H2O2 + Iminoaspartate  (cytosol)
   Genes: COBRAProtein352

6. quinolinate synthase, EC 2.5.1.72
   Iminoaspartate + Dihydroxyacetone phosphate → 2 H2O + Phosphate + Quinolinate  (cytosol)

7. NAD diphosphatase, EC 3.6.1.9, 3.6.1.22
   H2O + NAD+ → 2 H+ + AMP + Nicotinamide D-ribonucleotide  (cytosol)
   Genes: COBRAProtein432

8. NAD diphosphatase, EC 3.6.1.9
   H2O + NAD+ → 2 H+ + AMP + Nicotinamide D-ribonucleotide  (mitochondria)

9. NAD synthase (glutamine-hydrolysing), EC 6.3.5.1
   H2O + ATP + Deamino-NAD+ + L-Glutamine → Diphosphate + H+ + NAD+ + AMP + L-Glutamate  (mitochondria)

10. NICRNS, EC 2.7.1.-
   ATP + Nicotinate D-ribonucleoside → H+ + ADP + Nicotinate D-ribonucleotide  (mitochondria)

11. nucleotide phosphatase, EC 2.4.2.1
   H+ + alpha-D-Ribose 1-phosphate + Nicotinate → Phosphate + Nicotinate D-ribonucleoside  (cytosol)
   Genes: COBRAProtein251

12. Nicotinate D-ribonucleotide synthase (ATP), EC 2.7.1.-
   ATP + Nicotinate D-ribonucleoside → H+ + ADP + Nicotinate D-ribonucleotide  (cytosol)
   Genes: COBRAProtein433

13. ATP:NADH 2'-phosphotransferase, EC 2.7.1.86
   ATP + NADH → H+ + ADP + NADPH  (mitochondria)
   Genes: COBRAProtein501

14. Biotinyl-5'-AMP:apo-[carboxylase] ligase (AMP-forming), EC 6.3.4.9, 6.3.4.10, 6.3.4.11, 6.3.4.15
   Biotinyl-5'-AMP + Apo-[carboxylase] → AMP + Holo-[carboxylase]  (cytosol)
   Genes: COBRAProtein542 Closed in the default model.

15. Hydrolase, EC 3.4.-.-
   2 H2O + Holo-[carboxylase] → 2 Peptide + N6-D-Biotinyl-L-lysine  (cytosol)
   Genes: COBRAProtein537 Closed in the default model.

16. NAD nucleosidase, EC 3.2.2.5
   H2O + NAD+ → H+ + Nicotinamide + ADP-ribose  (cytosol)

17. NADP phosphatase, EC 3.1.3.-
   H2O + NADP → Phosphate + NAD+  (cytosol)